Relations of Homo sapiens Orthophosphate in INOH, through Pathway Commons
Pathway Commons derived these pairs by rule from the database's reactions. Any PMIDs belong to those reactions, and may not test the pair. Where INOH names a whole class, such as kinases, every member is listed, tested or not.

Orthophosphate is used to produce 2-Deoxy-D-ribose 1-phosphate; ATP; Citric acid; D-Ribose 1-phosphate; L-glutamic acid; Pyruvic acid; adenine; ammonia; coenzyme A; guanine; hypoxanthine; succinic acid; thymine; uracil.
Orthophosphate reacts with ADP.